vitexin and derivatives biosynthesis

Organisms with evidence: Avena sativa, Silene latifolia
Source: PlantCyc 17.0

Steps:
1. apigenin + UDP-α-D-glucose => vitexin + UDP + H+ (EC 2.4.1; RXN-9704)
   no enzyme is linked to this step in the database
2. vitexin + UDP-β-L-rhamnose => vitexin 2''-O-β-L-rhamnoside + UDP + H+ (EC 2.4.1; RXN-9705)
   no enzyme is linked to this step in the database
3. S-adenosyl-L-methionine + vitexin 2''-O-β-L-rhamnoside => S-adenosyl-L-homocysteine + 7-O-methylvitexin 2''-O-β-L-rhamnoside (EC 2.1.1.153; RXN-4981)
   enzyme: vitexin 2"-O-rhamnoside 7-O-methyltransferase [Avena sativa], gene not recorded
4. UDP-α-D-glucose + vitexin => H+ + vitexin 2''-O-β-D-glucoside + UDP (EC 2.4.1.105; VITEXIN-BETA-GLUCOSYLTRANSFERASE-RXN)
   enzyme: vitexin β-glucosyltransferase [Silene latifolia], gene not recorded; activated by Co2+, Mn2+, Mg2+, Ca2+
   follows step 1

Identifier: PWY-6015
Pathway class: Flavone Biosynthesis
Linked pathways: apigenin -> luteolin biosynthesis
References: PMID 655395, 16137727, 11130659, 12224601, 18645020

Summary:
Flavonoids are highly diverse class of plant secondary metabolites (with about 9000 compounds have been identified so far [PMID 16137727]) synthesized by the phenylpropanoid pathway. They exhibit a wide range of biological functions in higher plants such as UV protection, flower coloration, and antimicrobial activity [PMID 11130659]. They also exhibit antioxidant and anticancer properties [PMID 12224601] [PMID 18645020]. Flavones Flavones are a class of flavonoid synthesized from flavanones as the direct biosynthetical precursor. Flavone formation in various tissues of a wide range of higher and lower plant species is catalyzed by the flavone synthase belong to the plant cytochrome P450 superfamily [PMID 18645020]. The flavones can be classified into several subgroups based on (i) hydroxylation, (ii) O-methylation, (iii) C-methylation, (iv) isoprenylation, or (v) methylenedioxy substitutions. Vitexin and its derivatives are 8-O-glycosilated flavones naturally occur in wide range of plants.
